Caption: Schematic Illustrations of the cell wall components of Gram-negative (A) and Gram-positive (B) bacterial organisms. The LPS of Gram-negative bacteria is very important for danger signaling through the activation of TLR4, while the LTA of Gram-positive bacteria activates the TLR2 signaling pathway. Created with BioRender.com
Paper: The Molecular Basis and Clinical Consequences of Chronic Inflammation in Prostatic Diseases: Prostatitis, Benign Prostatic Hyperplasia, and Prostate Cancer. Saheed Oluwasina Oseni, et al. Cancers (Basel). 2023 Jun;15(12). PMC10296711, F7
Pathway figure: Schematic Illustrations of the cell wall components of Gram-negative (A) and Gram-positive (B) bacterial organisms
